Organism: Homo sapiens

Steps (the source gives no order; links and order are inferred where one step's product is used by another):

(1) Complex assembly
Reaction: PI-4-5-P2 + Syndecan-4 (SDC4) → Syndecan-4/PI-4-5-P2
Where:
  Syndecan-4/PI-4-5-P2 = complex of PI-4-5-P2, Syndecan-4 (SDC4)
Evidence (PubMed): 9582338, 16141413, 10625452
Next: step 2

(2) Complex assembly
Reaction: Syndecan-4/PI-4-5-P2 + PKC alpha (PRKCA) → Syndecan-4/PKC alpha + PKC alpha (PRKCA) {active} + Syndecan-4/PI-4-5-P2/PKC alpha
Inhibited by: Syndecan-4 (SDC4)
Where:
  Syndecan-4/PKC alpha = complex of Syndecan-4 (SDC4), PKC alpha (PRKCA) {active}
  Syndecan-4/PI-4-5-P2/PKC alpha = complex of PI-4-5-P2, Syndecan-4 (SDC4), PKC alpha (PRKCA) {active}
Evidence (PubMed): 12571249, 16141413, 14670076, 10625452
Next: step 3, step 5

(3)
Reaction: Syndecan-4 (SDC4) → Syndecan-4 (SDC4) [focal adhesion]
Catalysed by: PKC alpha (PRKCA) {active} | Fibronectin
Where:
  Fibronectin = complex of 2 Fibronectin (FN1)
Evidence (PubMed): 8589452
Next: step 4

(4) Transport with reaction
Reaction: FAK (PTK2) [cytoplasm] → FAK (PTK2) {active, O4'-phospho-L-tyrosine at 397} [focal adhesion]
Catalysed by: RHOA {active} | Syndecan-4 (SDC4) [focal adhesion] | Fibronectin
Evidence (PubMed): 12087088

(5)
Reaction: RAC1/GDP {inactive, form 1} → RAC1/GTP {active, form 1}
Catalysed by: Fibronectin | Syndecan-4 (SDC4) | alpha5/beta1 Integrin | PKC alpha (PRKCA) {active}
Where:
  RAC1/GDP {inactive, form 1} = complex of Rac1, GDP
  RAC1/GTP {active, form 1} = complex of Rac1, GTP
  alpha5/beta1 Integrin = complex of beta1 integrin (ITGB1), alpha5 Integrin (ITGA5)
Evidence (PubMed): 10734086, 10640397, 17130131, 17485492
Next: cell migration, cell adhesion

(6) Complex assembly
Reaction: Syndecan-4 (SDC4) + SDF1 (CXCL12) → Syndecan-4/SDF1
Where:
  Syndecan-4/SDF1 = complex of Syndecan-4 (SDC4) {O4'-phospho-L-tyrosine}, SDF1 (CXCL12)
Evidence (PubMed): 15819887
Next: step 7

(7) Complex assembly
Reaction: Syndecan-4/SDF1 + SDF1 (CXCR4) → Syndecan-4/SDF1/CXCR4
Where:
  Syndecan-4/SDF1/CXCR4 = complex of CXCR4 {active, O4'-phospho-L-tyrosine}, Syndecan-4 (SDC4) {O4'-phospho-L-tyrosine}, SDF1 (CXCL12)
Evidence (PubMed): 15819887
Next: positive regulation of MAPKKK cascade

(8) Complex assembly
Reaction: Syndecan-4 (SDC4) + Tenascin C (TNC) → Syndecan-4/Tenascin C
Where:
  Syndecan-4/Tenascin C = complex of Tenascin C (TNC) {active}, Syndecan-4 (SDC4)
Evidence (PubMed): 17901052
Next: integrin-mediated signaling pathway

(9) Complex assembly
Reaction: TSP1 (THBS1) + Syndecan-4 (SDC4) → Syndecan-4/TSP1
Where:
  Syndecan-4/TSP1 = complex of TSP1 (THBS1), Syndecan-4 (SDC4)
Evidence (PubMed): 17879962
Next: vasculogenesis

(10) Complex assembly
Reaction: Syndecan-4 (SDC4) + Laminin alpha3 (LAMA3) → Syndecan-4/Laminin alpha3
Where:
  Syndecan-4/Laminin alpha3 = complex of Syndecan-4 (SDC4), Laminin alpha3 (LAMA3)
Evidence (PubMed): 11373281
Next: positive regulation of cell adhesion

(11) Complex assembly
Reaction: GIPC (GIPC1) + Syndecan-4 (SDC4) → Syndecan-4/GIPC
Where:
  Syndecan-4/GIPC = complex of Syndecan-4 (SDC4), GIPC (GIPC1)
Evidence (PubMed): 10911369
Next: cell migration

(12)
Reaction: Syndecan-4 (SDC4) → Syndecan-4 (SDC4) {O-phospho-L-serine at 183}
Catalysed by: PKC delta (PRKCD)
Evidence (PubMed): 16141413
Next: step 13, step 14, cell migration

(13) Complex assembly
Reaction: Syndecan-4 (SDC4) {O-phospho-L-serine at 183} + alpha-actinin (ACTN1) → Syndecan-4/alpha-actinin
Where:
  Syndecan-4/alpha-actinin = complex of Syndecan-4 (SDC4), alpha-actinin (ACTN1)
Evidence (PubMed): 12493766, 16141413

(14) Complex assembly
Reaction: Syndecan-4 (SDC4) + Syntenin (SDCBP) → Syndecan-4/Syntenin
Inhibited by: Syndecan-4 (SDC4) {O-phospho-L-serine at 183}
Where:
  Syndecan-4/Syntenin = complex of Syndecan-4 (SDC4), Syntenin (SDCBP)
Evidence (PubMed): 16310216

(15) Complex assembly
Reaction: Syndesmos (NUDT16L1) + Syndecan-4 (SDC4) → Syndecan-4/Syndesmos
Where:
  Syndecan-4/Syndesmos = complex of Syndecan-4 (SDC4), Syndesmos (NUDT16L1)
Evidence (PubMed): 11805099, 10633082
Next: cytoskeleton organization

(16) Complex assembly
Reaction: Laminin alpha1 (LAMA1) + Syndecan-4 (SDC4) → Syndecan-4/Laminin alpha1
Where:
  Syndecan-4/Laminin alpha1 = complex of Syndecan-4 (SDC4), Laminin alpha1 (LAMA1)
Evidence (PubMed): 14580209
Next: positive regulation of cell adhesion

(17) Complex assembly
Reaction: FZD7 + Syndecan-4 (SDC4) → Syndecan-4/FZD7
Where:
  Syndecan-4/FZD7 = complex of Syndecan-4 (SDC4), FZD7
Evidence (PubMed): 16604063
Next: step 18

(18) Complex assembly
Inputs: Syndecan-4/FZD7
Evidence (PubMed): 16604063

(19)
Reaction: Syndecan-4 (SDC4) → Syndecan-4 (soluble) (SDC4) [extracellular region]
Catalysed by: Plasmin (PLG)
Evidence (PubMed): 16087677

(20) Complex assembly
Reaction: TACI (TNFRSF13B) + Syndecan-4 (SDC4) → Syndecan-4/TACI
Where:
  Syndecan-4/TACI = complex of TACI (TNFRSF13B), Syndecan-4 (SDC4)
Evidence (PubMed): 16357320

(21)
Reaction: Syndecan-4 (SDC4) → Syndecan-4 (soluble) (SDC4) [extracellular region]
Catalysed by: Thrombin (F2)
Evidence (PubMed): 16087677

(22) Complex assembly
Reaction: RANTES (CCL5) + Syndecan-4 (SDC4) → Syndecan-4/RANTES
Where:
  Syndecan-4/RANTES = complex of Syndecan-4 (SDC4), RANTES (CCL5)
Evidence (PubMed): 14637022

(23)
Reaction: Syndecan-4 (SDC4) → Syndecan-4 (soluble) (SDC4) [extracellular region]
Catalysed by: MMP9
Evidence (PubMed): 16357320

(24) Complex assembly
Reaction: Syndecan-4 (SDC4) + TFPI → Syndecan-4/TFPI
Where:
  Syndecan-4/TFPI = complex of Syndecan-4 (SDC4), TFPI
Evidence (PubMed): 8621465

(25) Complex assembly
Reaction: Syndecan-4 (SDC4) + FGFR1 + FGF2 [extracellular region] → Syndecan-4/FGFR1/FGF
Where:
  FGFR1 = any of FGFR1c, FGFR1b
  Syndecan-4/FGFR1/FGF = complex of Syndecan-4 (SDC4), FGF2, FGFR1
Evidence (PubMed): 8609172, 8621465

(26) Complex assembly
Reaction: Dynamin 2 (DNM2) [cytoplasm] + Syndecan-4 (SDC4) → Syndecan-4/Dynamin 2 [focal adhesion]
Where:
  Syndecan-4/Dynamin 2 = complex of Syndecan-4 (SDC4), Dynamin 2 (DNM2)
Evidence (PubMed): 15694365

(27) Complex assembly
Reaction: Syndecan-4 (SDC4) + ADAM12 → Syndecan-4/ADAM12
Where:
  Syndecan-4/ADAM12 = complex of Syndecan-4 (SDC4), ADAM12
Evidence (PubMed): 12509413

(28) Complex assembly
Reaction: Syndecan-4 (SDC4) + Midkine (MDK) → Syndecan-4/Midkine
Where:
  Syndecan-4/Midkine = complex of Syndecan-4 (SDC4), Midkine (MDK)
Evidence (PubMed): 8621465

Participating genes (31): ACTN1, ADAM12, CCL5, CXCL12, CXCR4, DNM2, F2, FGF2, FGFR1, FN1, FZD7, GIPC1, ITGA5, ITGB1, LAMA1, LAMA3, MDK, MMP9, NUDT16L1, PLG, PRKCA, PRKCD, PTK2, RAC1, RHOA, SDC4, SDCBP, TFPI, THBS1, TNC, TNFRSF13B

These steps make up the pathway: Syndecan-4-mediated signaling events
NCI-Nature Pathway Interaction Database syndecan_4_pathway

Outcomes:
- positive regulation of JNK cascade: activated by: Syndecan-4/CXCL12/CXCR4
- cytoskeleton organization: activated by: Syndecan-4/Syndesmos
- positive regulation of MAPKKK cascade: activated by: Syndecan-4/SDF1/CXCR4
- positive regulation of cell adhesion: activated by: Syndecan-4/Laminin alpha1
- positive regulation of cell adhesion: activated by: Syndecan-4/Laminin alpha3
- integrin-mediated signaling pathway: activated by: Syndecan-4/Tenascin C
- vasculogenesis: activated by: Syndecan-4/TSP1
- cell adhesion: activated by: RAC1/GTP {active, form 1}
- cell migration: inhibited by: Syndecan-4 (SDC4) {O-phospho-L-serine at 183}
- cell migration: activated by: Syndecan-4/GIPC